B3GALT6: pathway-derived functional interactions
Reactome functional interaction network. Organism: Homo sapiens.

B3GALT6 acts on [catalysis] AGRN, BCAN, BGN, CSPG4, CSPG5, DCN, GPC1, GPC2, GPC3, GPC4, GPC5, GPC6, HSPG2, NCAN, SDC1, SDC2, SDC3, SDC4, VCAN.